Pathway: molybdopterin biosynthesis
Organism: Thermoplasma acidophilum (strain ATCC 25905 / DSM 1728 / JCM 9062 / NBRC 15155 / AMRC-C165)

Class: Cofactor biosynthesis

Member: Probable GTP 3',8-cyclase, gene moaA (Ta0443), UniProt Q9HKZ7, EC 4.1.99.22
  GTP + AH2 + S-adenosyl-L-methionine = (8S)-3',8-cyclo-7,8-dihydroguanosine 5'-triphosphate + 5'-deoxyadenosine + L-methionine + A + H(+) [RHEA:49576]
  Cofactors: [4Fe-4S] cluster
  Function: Catalyzes the cyclization of GTP to (8S)-3',8-cyclo-7,8-dihydroguanosine 5'-triphosphate.
  Evidence for the pathway: by sequence model
Member: Probable cyclic pyranopterin monophosphate synthase, gene moaC (Ta0492), UniProt Q9HKV1, EC 4.6.1.17
  (8S)-3',8-cyclo-7,8-dihydroguanosine 5'-triphosphate = cyclic pyranopterin phosphate + diphosphate [RHEA:49580]
  Function: Catalyzes the conversion of (8S)-3',8-cyclo-7,8-dihydroguanosine 5'-triphosphate to cyclic pyranopterin monophosphate (cPMP).
  Evidence for the pathway: by sequence model
